Aflatoxin biosynthesis (pathway)

ModelSEED model template for human. Each reaction is followed by the functional roles that bring it into a model.

O2 + norsolorinate anthrone => H2O + hexanoyl-1,3,6,8-tetrahydroxy-anthraquinone (rxn22001; gapfilling)
NADPH + 2 H+ + hexanoyl-1,3,6,8-tetrahydroxy-anthraquinone <=> NADP + (1'S)-averantin (rxn37421; gapfilling)
NADPH + O2 + H+ + (1'S)-averantin => H2O + NADP + (1'S,5'S)-hydroxyaverantin (rxn25605; gapfilling)
NAD + (1'S,5'S)-hydroxyaverantin <=> NADH + H+ + 5'-ketoaverantin (rxn25609; gapfilling)
5'-ketoaverantin <=> H2O + (1'S,5'S)-averufin (rxn25611; gapfilling)